benzyl-6-hydroxy-2-cyclohexene-on-oyl (cpd23768) in ModelSEED biochemistry

formula C14H14O4, charge 0, mass 246.0; SMILES O=C1CCC=CC1(O)C(=O)OCc1ccccc1; InChIKey ILTCAPLRBIEGDX-UHFFFAOYSA-N

Synonyms: benzyl 1-hydroxy-6-oxocyclohex-2-ene-1-carboxylate; benzyl-HCH

MetaCyc CPD-13175

Formed in:
- Benzyl benzoate => benzyl-6-hydroxy-2-cyclohexene-on-oyl (rxn22714)
Consumed in:
- O2 + benzyl-6-hydroxy-2-cyclohexene-on-oyl + Donor-H2 <=> H2O + Acceptor + 2-cyclohexene-1-carboxylic acid, 1-hydroxy-6-oxo-, (2-hydroxyphenyl)methyl ester (rxn22710)
- H2O + benzyl-6-hydroxy-2-cyclohexene-on-oyl => H+ + Phenylcarbinol + 6-hydroxy-2-cyclohexen-one-carboxylate (rxn22712, EC 3.1.1.1, 4.2.1.-)